Enriched extracellular matrix organization pathway in non-type subtype of bladder carcinoma cell lines
N-Glycoproteomic Profiling Reveals Alteration In Extracellular Matrix Organization In Non-Type Bladder Carcinoma. Barnali Deb, et al. J Clin Med. 2019 Sep;8(9):1303. PMC6780497, F4

Schematic diagram of enriched extracellular matrix organization pathway in non-type subtype of bladder carcinoma cell lines. Reactome pathway analysis lead to the identification of extracellular matrix organization signaling to be enriched in the aggressive molecular subtype. The dysregulated glycoproteins and corresponding identified global protein expressions are highlighted in the pathway.

Automatic matches of the figure's words to Homo sapiens gene names (unchecked): ITGA1, ITGB1, TIMP1, LAMA3, ITGA5, LAMC1, ICAM1, PLOD1, P4HA1, PLOD2, LAMA5, NCAM1, SERPINH1, CTSB, FN1, ITGB6, CTSD, FBN1
